An enzyme

Reaction:
UDP-glucose + trans-4-hydroxycinnamate = UDP + 4-O-beta-D-glucosyl-4-hydroxycinnamate

Reactions in KEGG:
UDP-glucose + Ferulate <=> 1-O-Feruloyl-beta-D-glucose + UDP (R08839)
UDP-glucose + Sinapate <=> UDP + 1-O-Sinapoyl-beta-D-glucose (R02380)
UDP-glucose + Sinapate <=> UDP + 4-O-beta-D-Glucosyl-sinapate (R08533)
UDP-glucose + 4-Coumarate <=> UDP + p-Coumaroyl-D-glucose (R08534)
UDP-glucose + 4-Coumarate <=> UDP + 4-O-beta-D-Glucosyl-4-hydroxycinnamate (R02951)

Substrates:
UDP-glucose; trans-4-hydroxycinnamate

Products:
UDP; 4-O-beta-D-glucosyl-4-hydroxycinnamate

The enzyme described above: hydroxycinnamate 4-beta-glucosyltransferase
EC 2.4.1.126
Class: Transferases > Glycosyltransferases > Hexosyltransferases
Systematic name: UDP-glucose:trans-4-hydroxycinnamate 4-O-beta-D-glucosyltransferase
Also called: uridine diphosphoglucose-hydroxycinnamate glucosyltransferase; UDP-glucose-hydroxycinnamate glucosyltransferase; hydroxycinnamoyl glucosyltransferase

Comment:
Acts on 4-coumarate, ferulate, caffeate and sinapate, forming a mixture of 4-glucosides and glucose esters (cf. EC 2.4.1.120 sinapate 1-glucosyltransferase).

History:
EC 2.4.1.126 created 1984

References:
Fleuriet A et al. Partial purifiction and some properties of a hydroxycinnamoyl glucosyltransferase from tomato fruits. Z Naturforsch C: Biosci 35:967-972 (1980)
